carvone
Mus musculus, Comparative Toxicogenomics Database, MeSH C006923

Carvone results in decreased expression of mRNA:
- Hif1a, Itgb1, Vegfa (PMID 37059214)

Carvone results in increased activity of protein:
- Or1j21 (PMID 9875846)

Carvone results in decreased expression of protein:
- Vegfa (PMID 37059214)

Interactions in context:
- GNA15 protein results in increased susceptibility to carvone (PMID 9875846)
- [GNA15 protein results in increased susceptibility to carvone] which results in increased activity of OR1J21 protein (PMID 9875846)
- [Methotrexate co-treated with carvone] results in increased expression of HIF1A mRNA (PMID 37059214)
- [carvone co-treated with Methotrexate] results in increased expression of ITGB1 mRNA (PMID 37059214)
- POR protein results in increased susceptibility to carvone analog (PMID 21376747)
- [Methotrexate co-treated with carvone] results in increased expression of VEGFA mRNA (PMID 37059214)

Effects on cell and tissue processes:
- carvone results in increased necrotic cell death, in Cell Line, Tumor (PMID 37059214)
- [GNA15 protein results in increased susceptibility to carvone] which results in increased positive regulation of cytosolic calcium ion concentration, in HEK293 Cells (PMID 9875846)
